Hereditary hemorrhagic telangiectasia
Organism: Homo sapiens
Source: DisGeNet, disease

Members (11):
- ACVRL1, ENG, FOXF1, GDF2, KRIT1, MRE11, PIK3CA, RASA1, SMAD4, SOX18, TEK